Caption: . Flow chart of the pathway enrichment analysis of the GWAS on BC survival.
Paper: Systematic Pathway Enrichment Analysis of a Genome-Wide Association Study on Breast Cancer Survival Reveals an Influence of Genes Involved in Cell Adhesion and Calcium Signaling on the Patients’ Clinical Outcome. Andrea Woltmann, et al. PLoS One. 2014;9(6):e98229. PMC4041745, F1
Pathway figure: Systematic Pathway Enrichment Analysis of a Genome-Wide Association Study on Breast Cancer Survival Reveals an Influence of Genes Involved in Cell Adhesion and Calcium Signaling on the Patients’ Clinical Outcome
